EC 2.8.1.6, biotin synthase (SABIO-RK enzyme)
Other names: dethiobiotin:sulfur sulfurtransferase
Class: Transferases > Transferring sulfur-containing groups > Sulfurtransferases

Reactions measured:
- Sulfur + Dethiobiotin <-> Biotin
- 2 S-Adenosyl-L-methionine + Dethiobiotin + Sulfur-(sulfur carrier) + 2 reduced [2Fe-2S] Ferredoxin <-> 2 L-Methionine + Biotin + 2 5'-Deoxyadenosine + 2 oxidized [2Fe-2S] Ferredoxin + (Sulfur carrier)